isopropylamine degradation (MetaCyc pathway; reactions matched in BKMS-react)

- xanthine dehydrogenase (EC 1.17.1.4) [Homo sapiens XDH; Mus musculus Xdh; Escherichia coli K-12 xdhA, xdhB; Arabidopsis thaliana XDH1, XDH2; Bacillus subtilis subsp. subtilis str. 168 pucA, pucC, pucD, pucE]; aminobutyraldehyde dehydrogenase (EC 1.2.1.19) [Homo sapiens ALDH1A1, ALDH9A1, ALDH2; Mus musculus Aldh1a1, Aldh9a1, Aldh2; Escherichia coli K-12 patD, puuC; Arabidopsis thaliana ALDH10A8, ALDH10A9]; glycolaldehyde dehydrogenase (EC 1.2.1.21) [Escherichia coli K-12 aldA]; lactaldehyde dehydrogenase (EC 1.2.1.22) [Escherichia coli K-12 aldA]; succinate-semialdehyde dehydrogenase (NAD+) (EC 1.2.1.24) [Homo sapiens ALDH2, ALDH5A1; Mus musculus Aldh2, Aldh5a1; Escherichia coli K-12 puuC; Arabidopsis thaliana ALDH5F1]; 2,5-dioxovalerate dehydrogenase (EC 1.2.1.26) [Bacillus subtilis subsp. subtilis str. 168 gucD]; benzaldehyde dehydrogenase (NAD+) (EC 1.2.1.28) [Homo sapiens ALDH1A1, ALDH1B1, ALDH3A1, ALDH3B1; Mus musculus Aldh1a1, Aldh1b1, Aldh3a1, Aldh3b1; Bacillus subtilis subsp. subtilis str. 168 yfmT]; aldehyde dehydrogenase (NAD+) (EC 1.2.1.3) [Homo sapiens ALDH1A1, ALDH1B1, ALDH3A2, ALDH3B2, ALDH7A1, ALDH9A1, ALDH2; Mus musculus Aldh1a1, Aldh1a7, Aldh1b1, Aldh3a2, Aldh3b2, Aldh3b3, Aldh7a1, Aldh9a1, Aldh2; Saccharomyces cerevisiae S288C ALD2, ALD3, HFD1; Arabidopsis thaliana ALDH22A1, ALDH2B4, ALDH2B7, ALDH2C4, ALDH3F1, ALDH3H1, ALDH3I1, ALDH7B4; Bacillus subtilis subsp. subtilis str. 168 ywdH, aldX, dhaS, aldY]; L-aminoadipate-semialdehyde dehydrogenase (EC 1.2.1.31) [Homo sapiens ALDH7A1; Mus musculus Aldh7a1; Saccharomyces cerevisiae S288C LYS2]; aminomuconate-semialdehyde dehydrogenase (EC 1.2.1.32) [Homo sapiens ALDH8A1; Mus musculus Aldh8a1]; retinal dehydrogenase (EC 1.2.1.36) [Homo sapiens ALDH1A1, ALDH1A2, ALDH1A3, ALDH1B1, ALDH2; Mus musculus Aldh1a1, Aldh1a2, Aldh1a3, Aldh1b1, Aldh2]; phenylacetaldehyde dehydrogenase (EC 1.2.1.39) [Escherichia coli K-12 feaB]; aldehyde dehydrogenase (NADP+) (EC 1.2.1.4) [Saccharomyces cerevisiae S288C ALD5, ALD6; Escherichia coli K-12 aldB]; formaldehyde dehydrogenase (EC 1.2.1.46) [Homo sapiens ALDH9A1, ALDH2; Mus musculus Aldh9a1, Aldh2; Bacillus subtilis subsp. subtilis str. 168 yycR]; 4-trimethylammoniobutyraldehyde dehydrogenase (EC 1.2.1.47) [Homo sapiens ALDH9A1; Mus musculus Aldh9a1; Arabidopsis thaliana ALDH10A8, ALDH10A9]; long-chain-aldehyde dehydrogenase (EC 1.2.1.48) [Homo sapiens ALDH3B1, ALDH3B2; Mus musculus Aldh3b1, Aldh3b2]; aldehyde dehydrogenase [NAD(P)+] (EC 1.2.1.5) [Homo sapiens ALDH3A1, ALDH3B1; Mus musculus Aldh3a1, Aldh3b1; Saccharomyces cerevisiae S288C ALD4]; salicylaldehyde dehydrogenase (EC 1.2.1.65); fluoroacetaldehyde dehydrogenase (EC 1.2.1.69); betaine-aldehyde dehydrogenase (EC 1.2.1.8) [Homo sapiens ALDH7A1; Mus musculus Aldh7a1; Escherichia coli K-12 betA, betB; Arabidopsis thaliana ALDH10A8, ALDH10A9; Bacillus subtilis subsp. subtilis str. 168 gbsA]; 2-hydroxymuconate-6-semialdehyde dehydrogenase (EC 1.2.1.85); L-glutamate gamma-semialdehyde dehydrogenase (EC 1.2.1.88) [Homo sapiens ALDH4A1; Mus musculus Aldh4a1; Saccharomyces cerevisiae S288C PUT2; Escherichia coli K-12 putA; Arabidopsis thaliana ALDH12A1; Bacillus subtilis subsp. subtilis str. 168 putC, rocA]; 4-(gamma-glutamylamino)butanal dehydrogenase (EC 1.2.1.99) [Escherichia coli K-12 puuC]; no enzyme assigned: propionaldehyde + NAD+ + H2O = propionate + NADH + H+
   note: natural substrates
   ids: MetaCyc RXN-8946_WOP; SABIO-RK 9833; BRENDA BS189122
- aminobutyraldehyde dehydrogenase (EC 1.2.1.19) [Homo sapiens ALDH1A1, ALDH9A1, ALDH2; Mus musculus Aldh1a1, Aldh9a1, Aldh2; Escherichia coli K-12 patD, puuC; Arabidopsis thaliana ALDH10A8, ALDH10A9]; lactaldehyde dehydrogenase (EC 1.2.1.22) [Escherichia coli K-12 aldA]; succinate-semialdehyde dehydrogenase (NAD+) (EC 1.2.1.24) [Homo sapiens ALDH2, ALDH5A1; Mus musculus Aldh2, Aldh5a1; Escherichia coli K-12 puuC; Arabidopsis thaliana ALDH5F1]; 2,5-dioxovalerate dehydrogenase (EC 1.2.1.26) [Bacillus subtilis subsp. subtilis str. 168 gucD]; aldehyde dehydrogenase (NAD+) (EC 1.2.1.3) [Homo sapiens ALDH1A1, ALDH1B1, ALDH3A2, ALDH3B2, ALDH7A1, ALDH9A1, ALDH2; Mus musculus Aldh1a1, Aldh1a7, Aldh1b1, Aldh3a2, Aldh3b2, Aldh3b3, Aldh7a1, Aldh9a1, Aldh2; Saccharomyces cerevisiae S288C ALD2, ALD3, HFD1; Arabidopsis thaliana ALDH22A1, ALDH2B4, ALDH2B7, ALDH2C4, ALDH3F1, ALDH3H1, ALDH3I1, ALDH7B4; Bacillus subtilis subsp. subtilis str. 168 ywdH, aldX, dhaS, aldY]; phenylacetaldehyde dehydrogenase (EC 1.2.1.39) [Escherichia coli K-12 feaB]; aldehyde dehydrogenase (NADP+) (EC 1.2.1.4) [Saccharomyces cerevisiae S288C ALD5, ALD6; Escherichia coli K-12 aldB]; aldehyde dehydrogenase [NAD(P)+] (EC 1.2.1.5) [Homo sapiens ALDH3A1, ALDH3B1; Mus musculus Aldh3a1, Aldh3b1; Saccharomyces cerevisiae S288C ALD4]; 3,4-dehydroadipyl-CoA semialdehyde dehydrogenase (NADP+) (EC 1.2.1.77); betaine-aldehyde dehydrogenase (EC 1.2.1.8) [Homo sapiens ALDH7A1; Mus musculus Aldh7a1; Escherichia coli K-12 betA, betB; Arabidopsis thaliana ALDH10A8, ALDH10A9; Bacillus subtilis subsp. subtilis str. 168 gbsA]; formyltetrahydrofolate dehydrogenase (EC 1.5.1.6) [Homo sapiens ALDH1L1, ALDH1L2; Mus musculus Aldh1l1, Aldh1l2]; no enzyme assigned; alcohol dehydrogenase (EC 1.1.1.1) [Homo sapiens ADH1A, ADH1B, ADH1C, ADH6, ADH7, ADH5; Mus musculus Adh1, Adh7, Adh5; Saccharomyces cerevisiae S288C ADH1, ADH2, ADH3, ADH4, ADH5, SFA1; Escherichia coli K-12 yiaY, adhE, adhP, eutG, frmA; Arabidopsis thaliana ADH1, At1g22430, At1g22440, At1g32780, At1g64710, At4g22110, At5g24760, At5g42250, ADH2]: propanal + beta-NADP+ + H2O = propionate + beta-NADPH + H+
   note: natural substrates
   ids: MetaCyc RXN-8946; SABIO-RK 6935; BRENDA BS231707
- ethanolamine ammonia-lyase (EC 4.3.1.7) [Escherichia coli K-12 eutB, eutC]; no enzyme assigned: (S)-2-aminopropanol = propanal + NH3
   note: natural substrates
   ids: MetaCyc RXN-8944; BRENDA BS390467
- no enzyme assigned: isopropylamine + L-glutamate + ATP = H+ + gamma-glutamyl-isopropylamide + ADP + phosphate
   note: natural substrates
   ids: MetaCyc RXN-8940
- no enzyme assigned: gamma-glutamyl-isopropylamide + dioxygen + NADPH + H+ = N-(gamma-L-glutamyl)-L-alaninol + H2O + NADP+
   note: natural substrates
   ids: MetaCyc RXN-8941
- no enzyme assigned: gamma-glutamyl-isopropylamide + dioxygen + NADH + H+ = N-(gamma-L-glutamyl)-L-alaninol + H2O + NAD+
   note: natural substrates
   ids: MetaCyc RXN-8941_WOP
- no enzyme assigned: N-(gamma-L-glutamyl)-L-alaninol + H2O = L-alaninol + L-glutamate
   note: natural substrates
   ids: MetaCyc RXN-8942; SABIO-RK 14835
- no enzyme assigned: L-alaninol + NADP+ = (S)-2-aminopropanal + NADPH + H+
   note: natural substrates
   ids: MetaCyc RXN-8943
- no enzyme assigned: L-alaninol + NAD+ = (S)-2-aminopropanal + NADH + H+
   note: natural substrates
   ids: MetaCyc RXN-8943_WOP
- no enzyme assigned: (S)-2-aminopropanal + H2O + NADP+ = L-alanine + NADPH + H+
   note: natural substrates
   ids: MetaCyc RXN-8945
- no enzyme assigned: (S)-2-aminopropanal + H2O + NAD+ = L-alanine + NADH + H+
   note: natural substrates
   ids: MetaCyc RXN-8945_WOP
Gene names in square brackets are Swiss-Prot proteins with that EC number.